Succinate dehydrogenase (SEED subsystem)

A scenario is the conversion of a defined substrate into a defined product. Each reaction list is pooled over the scenarios named above it and their alternative paths, so a single conversion may use only some of its reactions.

Scenario: FADH2 ubiquinone oxidation
  Succinate + Q <=> Fumarate + QH2 (EC 1.3.5.1)
  Fumarate + FADH2 => FAD + Succinate (EC 1.3.99.1)